# tropicamide
Type: synthetic organic, approved drug

Targets:
- M2 receptor [CHRM2] (antagonist, non-selective; pKi 7.2; human; PMID 27085897)
- M3 receptor [CHRM3] (antagonist; pKi 7.0; human; PMID 27085897)
- M4 receptor [CHRM4] (antagonist, non-selective; pKi 6.9; human; PMID 29860464)
- M5 receptor [CHRM5] (antagonist, non-selective; pKi 6.4; human; PMID 27085897)